(+)-7-epi-12-oxojasmonoyl-L-phenylalanine (cpd32880) in ModelSEED biochemistry

formula C21H24NO5, charge -1, mass 370.424; SMILES O=CC/C=C\C[C@@H]1C(=O)CC[C@@H]1CC(=O)N[C@@H](Cc1ccccc1)C(=O)[O-]; InChIKey FPGMVYIZWKAKJH-QLAVEODCSA-M

Synonyms: (+)-7-iso-12-oxojasmonoyl-L-phenylalanine; (+)-7-iso-12CHO-JA-Phe

MetaCyc CPD-19819

Formed in:
- O2 + Reduced flavin + (+)-7-epi-12-hydroxyjasmonoyl-L-phenylalanine <=> 2 H2O + H+ + Flavin + (+)-7-epi-12-oxojasmonoyl-L-phenylalanine (rxn43979)
Consumed in:
- O2 + Reduced flavin + (+)-7-epi-12-oxojasmonoyl-L-phenylalanine <=> H2O + 2 H+ + Flavin + (+)-7-epi-12-hydroxy-12-oxojasmonoyl-L-phenylalanine (rxn46373)